MNXR152301: L-tyrosine,tetrahydrobiopterin:oxygen oxidoreductase (3-hydroxylating)

Reaction: (6R)-L-erythro-5,6,7,8-tetrahydrobiopterin + O2 + L-tyrosine = L-dopa + (6R)-L-erythro-6,7-dihydrobiopterin + H2O
Mass and charge balanced.
Compounds:
- (6R)-L-erythro-5,6,7,8-tetrahydrobiopterin (MNXM1364259; chebi:59560), C9H15N5O3, charge 0, SMILES C[C@H](O)[C@H](O)[C@H]1CNC2=C(N1)C(=O)NC(N)=N2
- O2 (MNXM735438; chebi:15379), O2, charge 0, SMILES O=O
- L-tyrosine (MNXM76; chebi:58315), C9H11NO3, charge 0, SMILES [NH3+][C@@H](CC1=CC=C(O)C=C1)C(=O)[O-]
- L-dopa (MNXM279; chebi:57504), C9H11NO4, charge 0, SMILES [NH3+][C@@H](CC1=CC=C(O)C(O)=C1)C(=O)[O-]
- (6R)-L-erythro-6,7-dihydrobiopterin (MNXM730235; chebi:43120), C9H13N5O3, charge 0, SMILES C[C@H](O)[C@H](O)[C@H]1CNC2=NC(N)=NC(=O)C2=N1
- H2O (WATER; mnx:WATER), H2O, charge 0, SMILES [H]O[H]
EC numbers: 1.14.16.2 (tyrosine 3-monooxygenase)

The same reaction in each source database:
- KEGG R01815 (L-tyrosine,tetrahydrobiopterin:oxygen oxidoreductase (3-hydroxylating)): Tetrahydrobiopterin + L-Tyrosine + Oxygen <=> 3,4-Dihydroxy-L-phenylalanine + Dihydrobiopterin + H2O
- ModelSEED rxn01326 (L-Tyrosine,tetrahydrobiopterin:oxygen oxidoreductase (3-hydroxylating); (3-hydroxylating); L-Tyrosine,tetrahydrobiopterin:oxygen oxidoreductase; R01815): O2 + L-Tyrosine + Tetrahydrobiopterin = H2O + Dihydrobiopterin + L-Dopa
- VMH HMR_6728: O2 + 5,6,7,8-tetrahydrobiopterin + L-tyrosine => Water + L-dopa + 6,7-dihydrobiopterin
